Regulon: AgaR2 regulon
Species: Serratia proteamaculans 568
Database: RegPrecise 3
Biological process: N-acetylgalactosamine utilization
Effector: Galactosamine-6-phosphate; N-acetylgalactosamine-6-phosphate
Regulator family: DeoR
Regulator locus tag: Spro_2577, Spro_3849
Regulog: AgaR2 - Enterobacteriales
Regulator type: Transcription factor
Regulation mode: repressor
Size: 9 genes in 2 operons
Method: comparative genomics reconstruction; positions are relative to the first gene's start codon

Regulated operons:
Operon agaR-agaS-agaY
  Site: CTTTCG-(13)-CGAAAG at -201 (score 8.2)
  agaR (Spro_2577): Transcriptional repressor of N-acetylgalactosamine utilization, DeoR family
  agaS (Spro_2578): Galactosamine-6-phosphate isomerase (EC 5.3.1.-)
  agaY (Spro_2579): Tagatose-1,6-bisphosphate aldolase (EC 4.1.2.-)
Operon agaR-agaZ-agaB-II-agaC-II-agaD-II-agaF-II
  Site: TTTTCA-(13)-CGAAAG at -165 (score 7.3)
  agaR (Spro_3849): Transcriptional repressor of N-acetylgalactosamine utilization, DeoR family
  agaZ (Spro_3848): Tagatose-6-phosphate kinase (EC 2.7.1.144)
  agaB-II (Spro_3847): PTS system, predicted galactosamine-specific IIB component (EC 2.7.1.69)
  agaC-II (Spro_3846): PTS system, predicted galactosamine-specific IIC component (EC 2.7.1.69)
  agaD-II (Spro_3845): PTS system, predicted galactosamine-specific IID component (EC 2.7.1.69)
  agaF-II (Spro_3844): PTS system, N-acetylgalactosamine- and galactosamine-specific IIA component (EC 2.7.1.69)
